The LPS-dependent activation of the TLR4/NFKB pathway and the TLR4 endocytosis and lysosomal degradation in “healthy” cells
Future Perspectives on Targeting the Activated TLR4/NFκB Pathway in Cystic Fibrosis: A Possible Interplay Between Ethnopharmacology and microRNA Therapeutics. Roberto Gambari, et al. Molecules. 2025 Nov;30(21). PMC12608452, F1

(A) The LPS-dependent activation of the TLR4/NFκB pathway and the TLR4 endocytosis and lysosomal degradation in “healthy” cells. (B) In cystic fibrosis cells, TLR4 is not efficiently targeted to the lysosomal compartment, leading to low degradation. This pictorial representation of the TLR4/NFκB pathway is inspired by the studies published by Bruscia et al. [10], Ciesielska et al. [12], Halaas et al. [13] and Kelly et al. [14]. Modified from Ciesielska et al. [12] with permission (copyright can be found at: https://link.springer.com/article/10.1007/s00018-020-03656-y#rightslink; accessed on 26 September 2025)

Candidate Homo sapiens genes, from OCR of the figure and alias matching: CD14, TLR4, MYD88, TIRAP, TRAF6
